# Carbaspirin calcium (USAN)
KEGG drug D03385
Also called: Carbasalate calcium (INN)

Properties
Formula: (C9H7O4)2. CH4N2O. Ca
Exact mass: 458.0638
Mol weight: 458.43

Efficacy
Analgesic, Antiplatelet

Class
Blood modifier agent
DG01950  Antithrombotic agent
DG01712  Antiplatelet agent
Anti-inflammatory
DG01504  Nonsteroidal anti-inflammatory drug (NSAID)
DG01909  Anti-inflammatory drug, salicylic acid derivatives

Classification
Anatomical Therapeutic Chemical (ATC) classification > B BLOOD AND BLOOD FORMING ORGANS > B01 ANTITHROMBOTIC AGENTS > B01A ANTITHROMBOTIC AGENTS > B01AC Platelet aggregation inhibitors excl. heparin > B01AC08 Carbasalate calcium
Anatomical Therapeutic Chemical (ATC) classification > N NERVOUS SYSTEM > N02 ANALGESICS > N02B OTHER ANALGESICS AND ANTIPYRETICS > N02BA Salicylic acid and derivatives > N02BA15 Carbasalate calcium
Drug groups > Blood modifier agent > DG01950  Antithrombotic agent > DG01712  Antiplatelet agent
Drug groups > Anti-inflammatory > DG01504  Nonsteroidal anti-inflammatory drug (NSAID) > DG01909  Anti-inflammatory drug, salicylic acid derivatives

Comment
Salicylic acid derivative
ATC code: B01AC08 N02BA15

Cross-references
CAS: 5749-67-7
PubChem: 17397531
LigandBox: D03385
NIKKAJI: J220.025B
